Target: METTL14
Organism: Homo sapiens
Identifier: Q9HCE5
Protein name: N(6)-adenosine-methyltransferase non-catalytic subunit METTL14

Regulation collected from pathway and interaction resources:
E2F4 (Transcription factor E2F4) regulates transcription of METTL14 [HTRIdb; PMID 17531812]
FOXP3 (Forkhead box protein P3) regulates transcription of METTL14 [HTRIdb; PMID 20554955]
hsa-miR-1306-5p targets the mRNA of METTL14 [miRTarBase; PMID 36118827]
Binding partners, no direction known: METTL3 [DIP, HINT, IntAct; PMID 24316715, 24394384, 27281194, 26496610, 27373337, 27627798, 29507755, 32159918, 33902106, 33961781, 34237194, 34431664, 37548590, 38470714]

Intercellular roles and location: intracellular